Grik1: innate immunity interactions
Curated in InnateDB. Organism: Mus musculus.

- Grik1 interacts with Gria1 (physical association). coimmunoprecipitation, epithelial cell, embryonic kidney cell line, PMID 27392515